MNXR158672: 3-Hydroxyacyl Coenzyme A Dehydrogenase

Reaction: NADH (MNXM10) + 3-Oxo-Hexacosenoyl Coenzyme A (MNXM1106080) = 3(S)-Hydroxy-Hexacosenoyl Coenzyme A (MNXM744536) + NAD(+) (MNXM8)
Not balanced or not checked.
Compounds:
- NADH (MNXM10; chebi:57945), C21H27N7O14P2, charge -2, SMILES NC(=O)C1=CN([C@@H]2O[C@H](COP(=O)([O-])OP(=O)([O-])OC[C@H]3O[C@@H](N4C=NC5=C4N=CN=C5N)[C@H](O)[C@@H]3O)[C@@H](O)[C@H]2O)C=CC1
- 3-Oxo-Hexacosenoyl Coenzyme A (MNXM1106080; biggM:M00879)
- 3(S)-Hydroxy-Hexacosenoyl Coenzyme A (MNXM744536; biggM:M00715), C47H84N7O18P3S, charge 0, SMILES CCCCCCCCCCCCCCCCCCCCCCC/C(O)=C/C(=O)SCCNC(=O)CCNC(=O)[C@H](O)C(C)(C)COP(=O)(O)OP(=O)(O)OC[C@H]1O[C@@H](N2C=NC3=C(N)N=CN=C32)[C@H](O)[C@@H]1OP(=O)(O)O
- NAD(+) (MNXM8; chebi:57540), C21H26N7O14P2, charge -1, SMILES NC(=O)C1=CC=C[N+]([C@@H]2O[C@H](COP(=O)([O-])OP(=O)([O-])OC[C@H]3O[C@@H](N4C=NC5=C4N=CN=C5N)[C@H](O)[C@@H]3O)[C@@H](O)[C@H]2O)=C1

The same reaction in each source database:
- BiGG HMR_3328 (3-Hydroxyacyl Coenzyme A Dehydrogenase): H+ + Nicotinamide adenine dinucleotide - reduced + 3-Oxo-Hexacosenoyl Coenzyme A = Nicotinamide adenine dinucleotide + 3(S)-Hydroxy-Hexacosenoyl Coenzyme A
